An enzyme

Reaction
UDP-N-acetyl-alpha-D-glucosamine + O3-[beta-D-galactosyl-(1->3)-N-acetyl-alpha-D-galactosaminyl]-L-seryl/threonyl-[protein] = UDP + O3-{beta-D-galactosyl-(1->3)-[N-acetyl-beta-D-glucosaminyl-(1->6)]-N-acetyl-alpha-D-galactosaminyl}-L-seryl/threonyl-[protein]

Reactions in KEGG
UDP-N-acetyl-D-glucosamine + Tn antigen <=> UDP + G00031 (R05910)
UDP-N-acetyl-D-glucosamine + Thomsen-Friedenreich antigen <=> UDP + G00025 (R05912)
UDP-N-acetyl-alpha-D-glucosamine + beta-D-Galactosyl-1,3-N-acetyl-alpha-D-galactosaminyl-R <=> UDP + beta-D-Galactosyl-1,3-(N-acetyl-beta-D-glucosaminyl-1,6)-N-acetyl-D-galactosaminyl-R (R04575)

Substrates
UDP-N-acetyl-alpha-D-glucosamine; O3-[beta-D-galactosyl-(1->3)-N-acetyl-alpha-D-galactosaminyl]-L-seryl/threonyl-[protein]

Products
UDP; O3-{beta-D-galactosyl-(1->3)-[N-acetyl-beta-D-glucosaminyl-(1->6)]-N-acetyl-alpha-D-galactosaminyl}-L-seryl/threonyl-[protein]

Pathways
Mucin type O-glycan biosynthesis (map00512)
Metabolic pathways (map01100)

This enzyme is beta-1,3-galactosyl-O-glycosyl-glycoprotein beta-1,6-N-acetylglucosaminyltransferase.
EC 2.4.1.102
Class: Transferases > Glycosyltransferases > Hexosyltransferases
Systematic name: UDP-N-acetyl-alpha-D-glucosamine:O3-[beta-D-galactosyl-(1->3)-N-acetyl-alpha-D-galactosaminyl]-glycoprotein 6-beta-N-acetyl-D-glucosaminyltransferase (configuration-inverting)
Also called: O-glycosyl-oligosaccharide-glycoprotein N-acetylglucosaminyltransferase I; beta6-N-acetylglucosaminyltransferase; uridine diphosphoacetylglucosamine-mucin beta-(1->6)-acetylglucosaminyltransferase; core 2 acetylglucosaminyltransferase; core 6-beta-GlcNAc-transferase A; UDP-N-acetyl-D-glucosamine:O-glycosyl-glycoprotein (N-acetyl-D-glucosamine to N-acetyl-D-galactosamine of beta-D-galactosyl-1,3-N-acetyl-D-galactosaminyl-R) beta-1,6-N-acetyl-D-glucosaminyltransferase; GCNT1; GCNT3; UDP-N-acetyl-D-glucosamine:O-glycosyl-glycoprotein (N-acetyl-D-glucosamine to N-acetyl-D-galactosamine of beta-D-galactosyl-(1->3)-N-acetyl-D-galactosaminyl-R) 6-beta-N-acetyl-D-glucosaminyltransferase

Comment
The enzyme catalyses the addition of N-acetyl-alpha-D-glucosamine to the core 1 structure of O-glycans forming core 2.

Orthologs
beta-1,3-galactosyl-O-glycosyl-glycoprotein beta-1,6-N-acetylglucosaminyltransferase (GCNT1, K00727): human GCNT1

History
EC 2.4.1.102 created 1983, modified 2018

References
Brockhausen I et al. The separation by liquid chromatography (under elevated pressure) of phenyl, benzyl, and O-nitrophenyl glycosides of oligosaccharides. Analysis of substrates and products for four N-acetyl-D-glucosaminyl-transferases involved in mucin synthesis. Carbohydr Res 120:3-16 (1983) PMID:6226356
Williams D et al. Mucin synthesis. II. Substrate specificity and product identification studies on canine submaxillary gland UDP-GlcNAc:Gal beta 1-3GalNAc(GlcNAc leads to GalNAc) beta 6-N-acetylglucosaminyltransferase. J Biol Chem 255:11253-61 (1980) PMID:6449508
Williams D and Schachter H. Mucin synthesis. I. Detection in canine submaxillary glands of an N-acetylglucosaminyltransferase which acts on mucin substrates. J Biol Chem 255:11247-52 (1980) PMID:6449507
